Reaction: cyanide + 2,2-dimethylpropanal = (R)-2-Hydroxy-3,3-dimethylbutanenitrile
Not balanced or not checked.

The same reaction in each source database:
- SABIO-RK: Cyanide + 2,2-Dimethylpropanal = (R)-2-Hydroxy-3,3-dimethylbutanenitrile

Names: (R)-mandelonitrile lyase
EC numbers: 4.1.2.10 ((R)-mandelonitrile lyase)
Source identifiers: SABIO-RK 15350
MetaNetX MNXR194810
